Activation of A7nAChR Protects Against Gastric Inflammation and Dysmotility in Parkinson’s Disease Rats
Activation of α7nAChR Protects Against Gastric Inflammation and Dysmotility in Parkinson’s Disease Rats. Li Zhou, et al. Front Pharmacol. 2021;12:793374. PMC8646045, F7

Illustration of the working hypothesis of the role of the cholinergic anti-inflammatory pathway (CAIP) in control and 6-OHDA rats and the role of the α7nAChR in preventing inflammation in 6-OHDA rats. At steady state, the strong vagal tone determines the shift in the CAIP towards tolerance by causig the release of a sufficient amount of ACh, and muscular macrophages exhibit a resident phenotype. In 6-OHDA rats, lesions in the SN induce a decrease in vagal tone, and the CAIP shifts towards inflammation due to inadequate release of ACh, which induces an increased number of resident/proinflammatory macrophages and the subsequent production of inflammatory mediators. Stimulating α7nAChR on activated macrophages leads to the inhibition of inflammatory mediator production and restoration of intestinal immune homeostasis.

Automatic matches of the figure's words to Homo sapiens gene names (unchecked): MT-CO2, IL1B, CD163, CD68
Automatic matches of the figure's words to Mus musculus gene names (unchecked): Mp, Cm, mt-Co2, Cd163, Cd68
